SHY1 (SGD:S000003344)
GO-CAM causal activity model. Organism: Saccharomyces cerevisiae S288C.

Annotated activities:
- SHY1 has no recorded molecular function [no data found: GO_REF:0000015]
- SHY1 acts in mitochondrial respiratory chain complex IV assembly [mutant phenotype: PMID 17882259]
Other statements:
- SHY1 (located in membrane) [direct assay: PMID 15306853]
- SHY1 (located in mitochondrial inner membrane) [direct assay: PMID 15306853]
- SHY1 (located in mitochondrial inner membrane) [direct assay: PMID 9162072]
- SHY1 (located in mitochondrion) [high throughput direct assay: PMID 16823961]
- SHY1 (located in mitochondrion) [high throughput direct assay: PMID 24769239]